Curated model of A. baumannii ATCC 19606 (BioModels MODEL2406250008): Caprolactam degradation
Organism: Acinetobacter baumannii ATCC 19606 = CIP 70.34 = JCM 6841
2 reactions and 6 genes.

reaction | equation | compartment | EC | gene rule | PMID
R05099: 6-oxohexanoate:NADP oxidoreductase | H2O + NADP+ + Adipate semialdehyde <=> NADPH + H+ + Adipate | cytoplasm | 1.2.1.4, 1.2.1.63 | PROKKA_03329 and PROKKA_02794 and PROKKA_02833 and PROKKA_03662 | -
R06943: Adipyl-CoA + FAD REVERSIBLE_RXN_SIGN 5-Carboxy-2-pentenoyl-CoA + FADH2 Adipyl-CoA + FAD | FAD + Adipyl-CoA <=> FADH2 + 5-Carboxy-2-pentenoyl-CoA | cytoplasm | 1.3.99.- | PROKKA_03718 and PROKKA_03729 | -